Organism: multiple species (generic pathway)

Steps (the source gives no order; links and order are inferred where one step's product is used by another):

Reaction 1: Heterodimer association
Inputs: Complex (GDP/G-Protein/ H2) [cytosol] + histamine
Outputs: Complex (GDP/G-Protein/ H2/histamine) [cytosol]
Inhibitors (-): cimetidine (tagamet) | tiotidine | ranitidine (zantac)
Where:
  Complex (GDP/G-Protein/ H2) = complex of H2, GDP, G-Protein
  H2: family of Homo sapiens HRH2; Macaca mulatta HRH2; Mus musculus Hrh2; Rattus norvegicus Hrh2
  G-Protein: family of Homo sapiens GNGT2, GNB5, GNG7, GNG2, GNG8, GNG12, GNB2, GNG10, GNG3, GNAL, GNG4, GNB1, GNB4, GNG5, GNB3; Anopheles gambiae AGAP005912, AGAP005911, 1276580, 1277119, 1281667; Arabidopsis thaliana GB1; Aspergillus nidulans FGSC A4 sfaD; Bos taurus GNG10, GNG4, GNG12, GNG7, GNB4, GNB2, GNG3, GNB3, GNG8, GNGT2, GNG2, GNB1, GNG5; Branchiostoma floridae LOC118430472; Caenorhabditis elegans gpb-1, gsa-1, gpb-2; Canis lupus familiaris LOC119877015, GNG3, GNG8, A0A8I3PWP4, GNB4, GNB1; Cryptococcus deneoformans JEC21 CND03830; Danio rerio gnal, gnb3b, gngt2a, gnb5a, gng7, gnb4a, gnb1b, gng3, gng5, gnb5b, gnb1a, gnb3a; Dictyostelium discoideum gpbA; Dictyostelium purpureum DICPUDRAFT_93216; Drosophila melanogaster Gbeta13F, Gbeta76C, Galphaf, Galphas, Gbeta5; Gallus gallus RCJMB04_22c19, GNG5, GNB4, GNAL, GNB1; Ixodes scapularis Gbeta13F; Macaca mulatta GNB3, GNB1, GNG4, GNG7, GNG5, GNB4, GNB5, LOC694289, GNG12, GNG2; Monodelphis domestica GNB1, A0A5F8HKY5, A0A5F8GE23, GNG4, GNB4, GNG10, GNG12, GNAL, GNG8, GNB3, GNG3; Mus musculus Gng8, Gnas, Gng12, Gnal, Gng10, Gng3, Gnb2, Gngt2, Gnb5, Gnb4, Gng4, Gnb3, Gnb1, Gng5, Gng2, Gng7; Neurospora crassa OR74A gnb-1; Ornithorhynchus anatinus GNG2, GNB4, GNG4, GNG7, GNB1, GNG5, GNAS; Pan troglodytes GNG3, GNG12, GNG5, GNG4, GNG10, GNB2, GNB3, GNB5, GNB4; Rattus norvegicus Gnb1, Gng12, Gnb2, Gng8, Gng3, Gnb3, Gng5, Gng7; Saccharomyces cerevisiae S288C STE4; Schizosaccharomyces pombe 972h- git5; Sclerotinia sclerotiorum 1980 UF-70 SS1G_03482; Xenopus tropicalis gng3, gng2, gng7
  Complex (GDP/G-Protein/ H2/histamine) = complex of GDP, G-Protein, H2, histamine
Leads to: step 2

Reaction 2: Dissociation
Inputs: GTP + Complex (GDP/G-Protein/ H2/histamine)
Outputs: GDP + Complex (histamine/H2) + Complex (GTP/G-Protein) {active}
Location: cytosol
Where:
  Complex (histamine/H2) = complex of H2, histamine
  Complex (GTP/G-Protein) {active} = complex of GTP, G-Protein
Leads to: step 3

Reaction 3: State transition
Inputs: AC
Outputs: AC {active}
Location: cytosol
Enzyme or catalyst: Complex (GTP/G-Protein) {active}
Where:
  AC: family of Homo sapiens ADCY7, ADCY2; Bos taurus ADCY2, ADCY7; Macaca mulatta ADCY7, ADCY2; Monodelphis domestica ADCY2; Mus musculus Adcy7, Adcy2; Ornithorhynchus anatinus ADCY2; Pan troglodytes ADCY7; Rattus norvegicus Adcy2, Adcy7
Leads to: step 4

Reaction 4: State transition
Inputs: ATP
Outputs: cAMP
Location: cytosol
Enzyme or catalyst: AC {active}
Leads to: step 5

Reaction 5: State transition
Inputs: PKA
Outputs: PKA {active}
Location: cytosol
Enzyme or catalyst: cAMP
Where:
  PKA: family of Homo sapiens PRKAR2B, PRKACG, PRKACB, PRKX, PRKACA, PRKAR2A; Anopheles gambiae AGAP008039, AGAP001384, AGAP004940; Bos taurus PRKACB, PRKAR2A, PRKACA, PRKAR2B; Caenorhabditis elegans kin-1; Canis lupus familiaris PRKAR2A, PRKAR2B, PRKACA; Danio rerio prkacab, prkar2ab, prkacbb; Dictyostelium discoideum pkaC; Drosophila melanogaster Pka-R2, Pka-C1, Pka-C3; Leishmania major PKAC1, LMJF_35_3960, LMJF_35_4010; Macaca mulatta PRKACA, PRKAR2B, PRKACB, PRKACG, PRKAR2A, PRKX; Monodelphis domestica PRKACA; Mus musculus Prkar2a, Prkar2b, Prkacb, Prkaca, Prkx; Pan troglodytes PRKACA, PRKAR2B, PRKY, PRKAR2A, PRKACB, PRKACG; Rattus norvegicus Prkar2b, Prkacb, Prkx, Prkar2a, Prkaca
Leads to: gastric acid secretion

Members (24): ADCY2, ADCY7, GNAL, GNB1, GNB2, GNB3, GNB4, GNB5, GNG10, GNG12, GNG2, GNG3, GNG4, GNG5, GNG7, GNG8, GNGT2, HRH2, PRKACA, PRKACB, PRKACG, PRKAR2A, PRKAR2B, PRKX

These steps make up the pathway: Histamine H2 receptor mediated signaling pathway
PANTHER Pathway P04386

Outcomes:
- gastric acid secretion: activators (+): PKA {active}
- prostaglandin secretion/mucosal defense: activators (+): Arachiodonic acid (AA)

No pathway definition